MNXR148011: acyl-CoA:1-O-alk-1-enyl-glycero-3-phosphocholine 2-O-acyltransferase

Reaction: 1-(1-Alkenyl)-sn-glycero-3-phosphocholine (MNXM1107885) + Acyl-CoA (MNXM729259) = CoA (MNXM727276) + Plasmenylcholine (MNXM730344)
Not balanced or not checked.
EC numbers: 2.3.1.25 (plasmalogen synthase)

The same reaction in each source database:
- KEGG R03109 (acyl-CoA:1-O-alk-1-enyl-glycero-3-phosphocholine 2-O-acyltransferase): Acyl-CoA + 1-(1-Alkenyl)-sn-glycero-3-phosphocholine <=> CoA + Plasmenylcholine
